Hexachlorocyclohexane
Rodentia, Comparative Toxicogenomics Database, MeSH D001556

Interactions in context:
- Hexachlorocyclohexane binds to and results in increased activity of NR1I2 protein (PMID 16054614)

Effects on cell and tissue processes:
- [Hexachlorocyclohexane co-treated with Calcium] results in increased protein kinase C activity, in Brain (PMID 2706741)
